Organism: Homo sapiens

## Subunits
Interleukin-2 (IL2, UniProt P60568). Produced by T-cells in response to antigenic or mitogenic stimulation, this protein is required for T-cell proliferation and other activities crucial to regulation of the immune response. Can stimulate B-cells, monocytes, lymphokine-activated killer cells, natural killer cells, and glioma cells.
Interleukin-2 receptor subunit alpha (IL2RA, UniProt P01589). Receptor for interleukin-2.
Interleukin-2 receptor subunit beta (IL2RB, UniProt P14784). Receptor for interleukin-2. This beta subunit is involved in receptor mediated endocytosis and transduces the mitogenic signals of IL2.

Enzyme or complex: IL2-IL2RA-IL2RB complex